MetaCyc pathway: resolvin D biosynthesis

11 reactions in ModelSEED biochemistry, ordered through shared intermediates.

1. rxn44669 | unnamed reaction | H2O + CPD-17355 <=> 2 H+ + Docosahexaenoic acid + RH
2. rxn44569 | unnamed reaction | O2 + Docosahexaenoic acid => (4Z,7Z,10Z,13Z,15E,17S,19Z)-17-hydroperoxydocosa-4,7,10,13,15,19-hexaenoate
3. rxn41011 | unnamed reaction | NADPH + H+ + (4Z,7Z,10Z,13Z,15E,17S,19Z)-17-hydroperoxydocosa-4,7,10,13,15,19-hexaenoate => H2O + NADP + (4Z,7Z,10Z,13Z,15E,17S,19Z)-17-hydroxydocosa-4,7,10,13,15,19-hexaenoate | EC 1.11.1.-
4. rxn42213 | unnamed reaction | O2 + (4Z,7Z,10Z,13Z,15E,17S,19Z)-17-hydroxydocosa-4,7,10,13,15,19-hexaenoate => (4Z,7S,8E,10Z,13E,15Z,17S,19Z)7-hydroperoxy-17-hydroxydocosa-4,8,10,13,15,19-hexaenoate
5. rxn47657 | unnamed reaction | (4Z,7S,8E,10Z,13E,15Z,17S,19Z)7-hydroperoxy-17-hydroxydocosa-4,8,10,13,15,19-hexaenoate => H2O + 7,8-epoxy-17S-hydroxy-docosahexaenoate
6. rxn41464 | unnamed reaction | H2O + 7,8-epoxy-17S-hydroxy-docosahexaenoate <=> Resolvin D2 | EC 3.3.2.-; dG'0 3.8 +/- 0.7 kcal/mol (eQuilibrator)
7. rxn43304 | unnamed reaction | H2O + 7,8-epoxy-17S-hydroxy-docosahexaenoate <=> Resolvin D1 | dG'0 3.8 +/- 0.7 kcal/mol (eQuilibrator)
8. rxn44475 | unnamed reaction | H2O + 4(5)-epoxy-17S-hydroxy-docosahexaenoate <=> (4S,6E,8E,10Z,13Z,15E,17S,19Z)-4,5,17-trihydroxydocosa-6,8,10,13,15,19-hexaenoate | dG'0 3.8 +/- 0.7 kcal/mol (eQuilibrator)
9. rxn44796 | unnamed reaction | H2O + 4(5)-epoxy-17S-hydroxy-docosahexaenoate <=> (4S,5Z,7E,9E,13Z,15E,17S,19Z)-4,11,17-trihydroxydocosa-5,7,9,13,15,19-hexaenoate | dG'0 3.8 +/- 0.7 kcal/mol (eQuilibrator)
10. rxn45697 | unnamed reaction | (4S,5E,7Z,10Z,13Z,15E,17S,19Z)-4-hydroperoxy-17-hydroxydocosa-5,7,10,13,15,19-hexaenoate => H2O + 4(5)-epoxy-17S-hydroxy-docosahexaenoate
11. rxn48019 | unnamed reaction | O2 + (4Z,7Z,10Z,13Z,15E,17S,19Z)-17-hydroxydocosa-4,7,10,13,15,19-hexaenoate => (4S,5E,7Z,10Z,13Z,15E,17S,19Z)-4-hydroperoxy-17-hydroxydocosa-5,7,10,13,15,19-hexaenoate

Classes: Hormone Biosynthesis